EC 3.2.1.83: kappa-carrageenase (BRENDA) (part 1 of 3)
Reaction: Endohydrolysis of (1->4)-beta-D-linkages between D-galactose 4-sulfate and 3,6-anhydro-D-galactose in kappa-carrageenans
Class: Hydrolases > Glycosylases > Glycosidases, i.e. enzymes that hydrolyse O- and S-glycosyl compounds
Synonyms: carrageenase, kappa-, Cgk-K142, CgkA, CgkZ, kappa-carrageenanase, kappa-carrageenase, kappa-carrageenase-like protein
MetaCyc pathways: kappa-carrageenan degradation

Protein in Pseudoalteromonas carrageenovora: studied in [Michel 1999, Potin 1995, Michel 2001, Helbert 2006, Guibet 2008, Lemoine 2009, Collen 2009, Chauhan 2016, Li 2016, Xu 2015]; cgkA (P43478) (gene cgkA) [Kang 2014]; cgkA (P43478) [Matard-Mann 2017]
Reaction and mechanism in Pseudoalteromonas carrageenovora: 4-O-sulfonato-beta-D-galactopyranosyl-(1-4)-3,6-anhydro-alpha-D-galactopyranosyl-(1-3)-4-O-sulfonato-beta-D-galactopyranosyl-(1-4)-3,6-anhydro-alpha-D-galactopyranosyl-(1-3)-4-O-sulfonato-beta-D-galactopyranosyl-(1-4)-3,6-anhydro-alpha-D-galactopyranosyl- (enzyme has an arginine residue at subsite -1, mechanism) [Michel 2001]; 4-O-sulfonato-beta-D-galactopyranosyl-(1-4)-3,6-anhydro-alpha-D-galactopyranosyl-(1-3)-4-O-sulfonato-beta-D-galactopyranosyl-(1-4)-3,6-anhydro-alpha-D-galactopyranosyl-(1-3)-4-O-sulfonato-beta-D-galactopyranosyl-(1-4)-3,6-anhydro-alpha-D-galactopyranosyl- (enzyme acts in solution as a random hydrolase) [Helbert 2006]
Natural substrates and products in Pseudoalteromonas carrageenovora: kappa-carrageenan + H2O -> ? (degradation) [Collen 2009]; kappa-carrageen + H2O -> D-galactose + ? (the enzyme cleaves the internal beta-(1-4) linkages of kappa-carrageenan yielding a series of even-numbered oligosaccharides) [Chauhan 2016]; kappa-carrageen + H2O -> kappa-neocarratetraose + kappa-neocarrabiose [Matard-Mann 2017]; kappa-carrageen + H2O -> ? (specific substrate) [Li 2016]; kappa-carrageen + H2O -> kappa-neocarratetraose + kappa-neocarrabiose + D-galactose [Xu 2015]
Substrates and products in Pseudoalteromonas carrageenovora: kappa-carrageenan + H2O -> ? [Michel 1999, Potin 1995]; the enzyme also catalyzes transglycosylation [Potin 1995]; neocarrahexaitol + H2O -> ? (product: neocarrabiitol and beta-neocarratetraose are initially formed) [Potin 1995]; kappa-carrageenan + H2O -> ? (on soluble kappa-carrageenan substrate, enzyme produces only large oligosaccharides at 50% of degradation. In contrast, at the same level of degradation in solid phase, enzyme generates terminal products such as kappa-neocarrabiose and kappa-neocarratetraose) [Helbert 2006]; hybrid kappa/iota-carrageeans extracted from Gigartina skottsbergii, Chondracanthus chamissoi, and Chondrus crispus are incubated with kappa-carrageenase. The degradation products of the kappa-carrageenase allow discriminating three modes of kappa-carrabiose distribution: blocks of kappa-carrabiose, kappa-carrabiose rich fraction containing iota-carrabiose units probably randomly distributed, and iota-carrabiose rich fraction which corresponds to the resistant fraction [Guibet 2008]; kappa-carrageenan + H2O -> ? (the average molecular mass of solid carrageenan decreases very slowly, and tetrasaccharide production is high. kappa-carrageenase is a processive enzyme when acting on solid substrates. It has a random mode of action on soluble substrates. The conditions for processivity not only require that the active site possesses the adapted topology, but also that the substrate is in an appropriate physical and conformational state (processivity is similar for gel and powder)) [Lemoine 2009]; kappa-carrageenan + H2O -> ? (degradation, analysis of the degradation products by gel filtration, single-helix ordered conformation state for kappa-carrageenan. Degradation of carrageenan in the disordered state leads to a rapid decrease in molecular mass and the production of all possible neo-kappa-carrabiose oligomers) [Collen 2009]; kappa-carrageen + H2O -> ? [Kang 2014]
Metals and ions in Pseudoalteromonas carrageenovora: 2-mercaptoethanol (the enzyme activity is significantly promoted at 1 mM 2-mercaptoethanol) [Li 2016]; dithiothreitol (the enzyme activity is significantly promoted at 1 mM dithiothreitol) [Li 2016]; EDTA (the enzyme activity is significantly promoted at 1 mM EDTA) [Li 2016]; Fe3+ (the enzyme activity is significantly promoted at 1 mM Fe3+) [Li 2016]; K+ (the enzyme activity is significantly promoted at low concentrations of K+) [Li 2016]; Na+ (the enzyme activity is significantly promoted at low concentrations of Na+) [Li 2016]; SDS (the enzyme activity is significantly promoted at 1 mM SDS) [Li 2016]; Sn2+ (the enzyme activity is significantly promoted at 1 mM Sn2+) [Li 2016]; Triton X-100 (the enzyme activity is significantly promoted at 1 mM Triton X-100) [Li 2016]; Tween-20 (the enzyme activity is significantly promoted at 1 mM Tween 20) [Li 2016]; Tween-80 (the enzyme activity is significantly promoted at 1 mM Tween 80) [Li 2016]; Urea (the enzyme activity is significantly promoted at 1 mM urea) [Li 2016]
Inhibitors (-) in Pseudoalteromonas carrageenovora: NaI (strong inhibition at 200 mM, inhibition is caused by iodide binding) [Collen 2009]; Tris (strong inhibition at 200 mM) [Collen 2009]; Ba2+ (the enzyme activity is inhibited by 1 mM Ba2+) [Li 2016]; Ca2+ (the enzyme activity is inhibited by 1 mM Ca2+) [Li 2016]; Cd2+ (the enzyme activity is inhibited by 1 mM Cd2+) [Li 2016]; Fe2+ (the enzyme activity is inhibited by 1 mM Fe2+) [Li 2016]; K+ (the enzyme activity is inhibited by high concentrations of K+) [Li 2016]; Mg2+ (the enzyme activity is inhibited by 1 mM Mg2+) [Li 2016]; Na+ (the enzyme activity is inhibited by high concentrations of Na+) [Li 2016]
KM in Pseudoalteromonas carrageenovora: 0.000385 mM for kappa-carrageen (mutant enzyme Q171A, at pH 7.0 and 40°C) [Matard-Mann 2017]; 0.000683 mM for kappa-carrageen (wild type enzyme, at pH 7.0 and 40°C) [Matard-Mann 2017]; 0.000899 mM for kappa-carrageen (mutant enzyme R92A, at pH 7.0 and 40°C) [Matard-Mann 2017]; 0.00115 mM for kappa-carrageen (mutant enzyme R196A, at pH 7.0 and 40°C) [Matard-Mann 2017]; 0.00121 mM for kappa-carrageen (mutant enzyme R151A, at pH 7.0 and 40°C) [Matard-Mann 2017]; 0.00263 mM for kappa-carrageen (mutant enzyme W266A, at pH 7.0 and 40°C) [Matard-Mann 2017]
kcat in Pseudoalteromonas carrageenovora: 6.13 s-1 for kappa-carrageen (mutant enzyme R196A, at pH 7.0 and 40°C) [Matard-Mann 2017]; 27.36 s-1 for kappa-carrageen (mutant enzyme W266A, at pH 7.0 and 40°C) [Matard-Mann 2017]; 120.17 s-1 for kappa-carrageen (mutant enzyme Q171A, at pH 7.0 and 40°C) [Matard-Mann 2017]; 135.84 s-1 for kappa-carrageen (wild type enzyme, at pH 7.0 and 40°C) [Matard-Mann 2017]; 183.2 s-1 for kappa-carrageen (mutant enzyme R92A, at pH 7.0 and 40°C) [Matard-Mann 2017]; 478.79 s-1 for kappa-carrageen (mutant enzyme R151A, at pH 7.0 and 40°C) [Matard-Mann 2017]
kcat/KM in Pseudoalteromonas carrageenovora: 5310 mM-1 s-1 for kappa-carrageen (mutant enzyme R196A, at pH 7.0 and 40°C) [Matard-Mann 2017]; 10400 mM-1 s-1 for kappa-carrageen (mutant enzyme W266A, at pH 7.0 and 40°C) [Matard-Mann 2017]; 199000 mM-1 s-1 for kappa-carrageen (wild type enzyme, at pH 7.0 and 40°C) [Matard-Mann 2017]; 204000 mM-1 s-1 for kappa-carrageen (mutant enzyme R92A, at pH 7.0 and 40°C) [Matard-Mann 2017]; 312000 mM-1 s-1 for kappa-carrageen (mutant enzyme Q171A, at pH 7.0 and 40°C) [Matard-Mann 2017]; 397000 mM-1 s-1 for kappa-carrageen (mutant enzyme R151A, at pH 7.0 and 40°C) [Matard-Mann 2017]
Localisation in Pseudoalteromonas carrageenovora: extracellular [Potin 1995, Chauhan 2016]
Post-translational modification in Pseudoalteromonas carrageenovora: proteolytic modification (processed upon secretion from a 44000 Da preproprotein to a 32000 Da secretion product, first by N-terminal removal of the 25-amino-acid signal peptide, then by cleavage of a 96-amino-acid C-terminal region from amino acids 302-397) [Potin 1995]
Variants in Pseudoalteromonas carrageenovora: construction of a chimeric fusion protein consisting of the catalytic domains of kappa-carrageenase CgkA and lambda-carrageenase CglA from Pseudoalteromonas carrageenovora fused with a dockerin domain from Clostridium cellulovorans. The recombinant cCgkA and cCglA are assembled with scaffoldin miniCbpA from Clostridium cellulovorans via cohesin and dockerin interaction. Carbohydrate binding module in scaffoldin is used as a tag [Kang 2014]; E168D (inactive) [Matard-Mann 2017]; Q171A (the mutant shows 157% of wild type activity) [Matard-Mann 2017]; R151A (the mutant shows 199% of wild type activity) [Matard-Mann 2017]; R196A (the mutant shows 3% of wild type activity) [Matard-Mann 2017]; R260A (the mutant shows less than 1% of wild type activity) [Matard-Mann 2017]; R92A (the mutant shows 102% of wild type activity) [Matard-Mann 2017]; W266A (the mutant shows 5% of wild type activity) [Matard-Mann 2017]
Subunits in Pseudoalteromonas carrageenovora: x * 35000, SDS-PAGE [Potin 1995]; x * 45000, catalytic domain of kappa-carrageenase CgkA, SDS-PAGE [Kang 2014]
Molecular weight in Pseudoalteromonas carrageenovora: 35000 Da (x * 35000, SDS-PAGE) [Potin 1995]; 45000 Da (x * 45000, catalytic domain of kappa-carrageenase CgkA, SDS-PAGE) [Kang 2014]
pH optimum in Pseudoalteromonas carrageenovora: 8 (assay at) [Collen 2009]; 7 (assay at) [Kang 2014]; 9 [Li 2016]
Temperature optimum in Pseudoalteromonas carrageenovora: 22 °C (assay at room temperature) [Collen 2009]; 50 °C (assay at) [Kang 2014]; 55 °C [Li 2016]
pH stability in Pseudoalteromonas carrageenovora: 8-10 (the enzyme retains more than 80% of the maximum enzymatic activity after 30 min of incubation at a pH range of 8.0-10.0) [Li 2016]
Thermal stability in Pseudoalteromonas carrageenovora: 40-45 °C (the enzyme retains more than 95% and 60% of the maximum enzymatic activity after 1 h of incubation at 40°C and below 45°C, respectively) [Li 2016]
Storage in Pseudoalteromonas carrageenovora: 4°C, 0.2 M Tris-HCl buffer [Lemoine 2009]
Crystal structure in Pseudoalteromonas carrageenovora: recombinant enzyme expressed in Escherichia coli [Michel 1999]; seleno-methionyl derivative of protein [Michel 2001]; mutant enzyme E168D in complex with kappa-neocarratetraose, hanging drop vapor diffusion method, using 1.0 M sodium citrate and 100 mM cacodylate at pH 6.5 [Matard-Mann 2017]
Cloning in Pseudoalteromonas carrageenovora: expression in Escherichia coli [Michel 1999]; overexpressed as a His-tagged fusion protein in Escherichia coli [Lemoine 2009]; His-tagged enzyme expression in the periplasm of Escherichia coli strain BL21(DE3) [Collen 2009]; gene cgkA, recombinant expression of functional CBM-tagged chimeric fusion enzyme cCgkA-cCglA, consisting of the catalytic domains of kappa-carrageenase CgkA and lambda-carrageenase CglA from Pseudoalteromonas carrageenovora fused with a dockerin domain, in Escherichia coli strain BL21(DE3), cloning in Escherichia coli strain DH5alpha [Kang 2014]; expressed in Escherichia coli C43(DE3) cells [Matard-Mann 2017]; expressed in Escherichia coli BL21(DE3) cells [Li 2016]
Purification in Pseudoalteromonas carrageenovora: recombinant enzyme expressed in Escherichia coli [Michel 1999]; by metal-affinity chromatography followed by cation exchange chromatography [Lemoine 2009]; recombinant His-tagged enzyme from the periplasm of Escherichia coli strain BL21(DE3) by nickel affinity chromatography and cation exchange chromatography [Collen 2009]; recombinant CBM-tagged chimeric fusion enzyme cCgkA-cCglA by cellulose affinity purification using cellulose as a support or by nickel affinity chromatography [Kang 2014]; Ni affinity column chromatography and Sephadex gel filtration [Matard-Mann 2017]
Names used in Pseudoalteromonas carrageenovora: kappa-carrageenase [Collen 2009]; CgkA [Kang 2014, Chauhan 2016, Matard-Mann 2017]; CgkAGH16 [Matard-Mann 2017]

Protein in Pseudoalteromonas porphyrae: studied in [Liu 2011, Zhao 2018]
Natural substrates and products in Pseudoalteromonas porphyrae: kappa-carrageen + H2O -> kappa-neocarraoctaose + kappa-neocarrahexaose + kappa-neocarratetraose + kappa-neocarrabiose [Zhao 2018]
Substrates and products in Pseudoalteromonas porphyrae: agar + H2O -> ? (1.5% activity compared to kappa-carrageenan) [Liu 2011]; iota-carrageenan + H2O -> ? (1% activity compared to kappa-carrageenan) [Liu 2011]; kappa-carrageenan + H2O -> tetrasaccharides (100% activity) [Liu 2011]; lambda-carrageenan + H2O -> ? (39.3% activity compared to kappa-carrageenan) [Liu 2011]
Metals and ions in Pseudoalteromonas porphyrae: Ba2+ (116.5% activity at 10 mM) [Liu 2011]; Fe2+ (105.9% activity at 10 mM) [Liu 2011]; Mg2+ (119% activity at 10 mM) [Liu 2011]; Ca2+ (100 mM Ca2+ enhances the activity of the enzyme by 38%) [Zhao 2018]; K+ (100 mM K+ enhances the activity of the enzyme by 3%) [Zhao 2018]; Mg2+ (100 mM Mg2+ enhances the activity of the enzyme by 97.5%) [Zhao 2018]
Activators (+) in Pseudoalteromonas porphyrae: dithiothreitol (102.1% activity at 10 mM) [Zhao 2018]
Inhibitors (-) in Pseudoalteromonas porphyrae: 1,10-phenanthroline (63.3% residual activity at 5 mM) [Liu 2011]; Ca2+ (96.9% residual activity at 10 mM) [Liu 2011]; Co2+ (13.2% residual activity at 10 mM) [Liu 2011]; Cu2+ (48.3% residual activity at 10 mM) [Liu 2011]; EDTA (50.4% residual activity at 5 mM) [Liu 2011]; EGTA (51.4% residual activity at 5 mM) [Liu 2011]; Fe3+ (11.4% residual activity at 10 mM) [Liu 2011]; Hg2+ (3% residual activity at 10 mM) [Liu 2011]; iodoacetic acid (79.7% residual activity at 5 mM) [Liu 2011]; K+ (96% residual activity at 10 mM) [Liu 2011]; Li+ (83.1% residual activity at 10 mM) [Liu 2011]; Mn2+ (2.5% residual activity at 10 mM) [Liu 2011]; Na+ (90.5% residual activity at 10 mM) [Liu 2011]; Ni2+ (9.7% residual activity at 10 mM) [Liu 2011]; phenylmethylsulfonyl fluoride (58.6% residual activity at 5 mM) [Liu 2011]; SDS (22.6% residual activity at 5 mM) [Liu 2011]; Zn2+ (47.3% residual activity at 10 mM) [Liu 2011]; Cu2+ (2.1% residual activity at 50 mM) [Zhao 2018]; EDTA (97.4% residual activity at 10 mM) [Zhao 2018]; EGTA (87.8% residual activity at 10 mM) [Zhao 2018]; Fe2+ (8.1% residual activity at 50 mM) [Zhao 2018]; Fe3+ (9.2% residual activity at 50 mM) [Zhao 2018]; Hg2+ (0.3% residual activity at 50 mM) [Zhao 2018]; Mn2+ (53.5% residual activity at 50 mM) [Zhao 2018]; phenylmethylsulfonyl fluoride (94.3% residual activity at 10 mM) [Zhao 2018]; SDS (1.8% residual activity at 10 mM) [Zhao 2018]; Zn2+ (8.3% residual activity at 50 mM) [Zhao 2018]
Specific activity in Pseudoalteromonas porphyrae: 19.8 µmol/min/mg (crude enzyme, at pH 8.0, 55°C) [Liu 2011]; 4040 µmol/min/mg (after 202.6fold purification, at pH 8.0, 55°C) [Liu 2011]
Subunits in Pseudoalteromonas porphyrae: x * 40000, SDS-PAGE [Liu 2011]; x * 32000, SDS-PAGE [Zhao 2018]; x * 31500, calculated from amino acid sequence [Zhao 2018]
Molecular weight in Pseudoalteromonas porphyrae: 40000 Da (x * 40000, SDS-PAGE) [Liu 2011]
pH optimum in Pseudoalteromonas porphyrae: 8 [Liu 2011, Zhao 2018]
pH range in Pseudoalteromonas porphyrae: 6-9 (more than 50% activity between pH 6.0 and 9.0) [Zhao 2018]
Temperature optimum in Pseudoalteromonas porphyrae: 55 °C [Liu 2011]; 40 °C [Zhao 2018]
Temperature range in Pseudoalteromonas porphyrae: 30-45 °C (the enzyme shows more than 70% from 30 to 45°C) [Zhao 2018]
pH stability in Pseudoalteromonas porphyrae: 6-9 (the activity of the enzyme is stable from pH 6.0 to 9.0, greater than 70.0% of the residual activity is maintained after treatment at pH from 6.0 to 9.0 and 4°C for 6 h, 100% of activity is maintained after treatment at pH 8.0 and 4°C for 6 h) [Liu 2011]; 7-9 (the enzyme is considerably stable from pH 7.0 to 9.0, where its activity declines by less than 10%) [Zhao 2018]
Thermal stability in Pseudoalteromonas porphyrae: 50 °C (the purified kappa-carrageenase is stable in the range of 0-30°C and the residual enzyme activity is still retained at 96.1% of the control after treatment at 30°C for 1 h. The enzyme is inactivated rapidly at temperatures higher than 30°C and is almost inactivated at 50°C within 1 h) [Liu 2011]; 40-50 °C (over 80% of the total activity is retained after 60 min at 40°C. When the incubation temperature rises above 45°C, the activity of the enzyme decreases rapidly. Furthermore, the enzyme is almost inactivated at 50°C within 60 min) [Zhao 2018]
Cloning in Pseudoalteromonas porphyrae: expressed in Brevibacillus choshinensis [Zhao 2018]
Purification in Pseudoalteromonas porphyrae: DEAE Sepharose column chromatography and HiTrap column chromatography [Liu 2011]; His Trap column chromatography and Sephacryl S-100 gel filtration [Zhao 2018]
Names used in Pseudoalteromonas porphyrae: CGK [Zhao 2018]

Protein in Zobellia sp. M-2: S5U3X4 (i.e. strain ZM-2, gene cgkZ) [Liu 2013, Liu 2014]; S5U3X4 [Yu 2017]
Natural substrates and products in Zobellia sp. M-2: the enzyme specifically cleaves the internal beta (1-4) linkages of carrageenans and yields a series of homologous even-numbered oligosaccharides [Liu 2013]; kappa-carrageen + H2O -> ? [Liu 2014]
Substrates and products in Zobellia sp. M-2: kappa-carrageen + H2O -> ? [Liu 2013]; kappa-carrageen + H2O -> kappa-neocarrahexaose + kappa-neocarratetraose [Yu 2017]
Metals and ions in Zobellia sp. M-2: poor effects by Li+, Mg2+, NH4+, Ca2+ and K+ at 5 mM [Liu 2013]; Na+ (activates, best at 100 mM) [Liu 2013]; K+ (118.5 % activity at 10 mM) [Yu 2017]; Mg2+ (104.3% activity at 100 mM) [Yu 2017]; not significantly activated by Ca2+ [Yu 2017]; Na+ (129.1% activity at 100 mM) [Yu 2017]
Activators (+) in Zobellia sp. M-2: DTT [Liu 2013]; Triton X-100 [Liu 2013]; Tween 80 [Liu 2013]; dithiothreitol (177.8% activity at 5 mM) [Yu 2017]
Inhibitors (-) in Zobellia sp. M-2: Ba2+ [Liu 2013]; Cu2+ [Liu 2013]; EDTA [Liu 2013]; Mn2+ [Liu 2013]; Pb2+ [Liu 2013]; SDS [Liu 2013]; Cu2+ (20.2% residual activity at 5 mM) [Yu 2017]; Fe2+ (68.2% residual activity at 5 mM) [Yu 2017]; Fe3+ (77.8% residual activity at 5 mM) [Yu 2017]; K+ (34.6% residual activity at 100 mM) [Yu 2017]; EDTA, TritonX-100, Tween-80, methanol, and glycerol have minimal effects on the activity of the enzyme [Yu 2017]; SDS (16.2% residual activity at 5 mM) [Yu 2017]; Zn2+ (28% residual activity at 5 mM) [Yu 2017]
KM in Zobellia sp. M-2: 0.023 mM for kappa-carrageen (pH 6.0, 39°C, recombinant enzyme) [Liu 2013]
Function in Zobellia sp. M-2: evolution (the enzyme belongs to the glycosyl hydrolase family 16, GH16) [Liu 2013, Liu 2014]
Localisation in Zobellia sp. M-2: extracellular (the enzyme contains a signal peptide) [Liu 2013]; extracellular (the enzyme contains a 28-amino acid signal peptide) [Liu 2014]
Subunits in Zobellia sp. M-2: x * 37300, recombinant His-tagged extracellular and intracellular enzyme, SDS-PAGE [Liu 2013]; x * 65000, SDS-PAGE [Yu 2017]
Molecular weight in Zobellia sp. M-2: 37300 Da (x * 37300, recombinant His-tagged extracellular and intracellular enzyme, SDS-PAGE) [Liu 2013]
pH optimum in Zobellia sp. M-2: 6 [Liu 2013]; 6 (assay at) [Liu 2014]; 7 (recombinant enzyme) [Yu 2017]
pH range in Zobellia sp. M-2: 4.5-9.5 (activity range) [Liu 2013]; 4-8 (For recombinant enzyme, at pH 4.0 or 8.0, the relative activity decreases to approximately 76%) [Yu 2017]
Temperature optimum in Zobellia sp. M-2: 39 °C [Liu 2013]; 50 °C (recombinant enzyme) [Yu 2017]
Temperature range in Zobellia sp. M-2: 30-55 °C (high activity within this range) [Liu 2013]; 50-55 °C (the recombinant enzyme shows the highest activity at 50°C and its relative activity decreases to 89% at 55°C) [Yu 2017]
pH stability in Zobellia sp. M-2: 5 (purified recombinant enzyme, 20°C, 2 h, 65% activity remaining) [Liu 2013]; 6-8 (purified recombinant enzyme, 20°C, 2 h, 85% activity remaining) [Liu 2013]; 9 (purified recombinant enzyme, 20°C, 2 h, 65% activity remaining) [Liu 2013]; 10 (purified recombinant enzyme, 20°C, 2 h, inactivation) [Liu 2013]
Thermal stability in Zobellia sp. M-2: 35 °C (purified recombinant enzyme, pH 6.0, 3 h, 95% activity remaining) [Liu 2013]; 40 °C (purified recombinant enzyme, pH 6.0, 1 h, 50% activity remaining) [Liu 2013]; 45 °C (purified recombinant enzyme, pH 6.0, 15 min, 20% activity remaining) [Liu 2013]; 42-50 °C (after incubation at 45°C for 4 h, approximately 50% of the enzymatic activity is retained. When the recombinant enzyme is incubated at 42.5°C for 4 h, more than 90% of the enzymatic activity is retained. The recombinant enzyme is stable below 42.5°C. Approximately 50% of the enzymatic activity is lost after 1 h of incubation at 47.5°C and after 30 min of incubation at 50°C) [Yu 2017]
Cloning in Zobellia sp. M-2: gene cgkZ, DNA and amino acid sequence determination and analysis, phylogenetic tree, recombinant expression of His-tagged enzyme with and without signal peptide extracellulary and intracellularly in Escherichia coli strain BL21 (DE3), cloning in Escherichia coli strain DH5alpha [Liu 2013]; gene cgkZ, recombinant expression of N-terminally His6-tagged extracellular enzyme in Escherichia coli strain BL21(DE3), 51% of the total kappa-carrageenase is secreted into culture medium, and 33% accumulates in the periplasmic space. Low temperature of 23°C and optimal isopropyl-beta-L-thiogalactoside concentration of 0.9 mM favor soluble protein expression, additives such as lactose, glycine, Tween-80, and Triton X-100 promote the release of intracellular enzymes, method optimization and evaluation, overview [Liu 2014]; expressed in Pichia pastoris GS-115 cells [Yu 2017]
Purification in Zobellia sp. M-2: recombinant extracellular (24fold) and intracellular (19fold) His-tagged enzyme from Escherichia coli strain BL21 (DE3) cell-free extract and culture supernatant by ammonium sulfate fractionation, dialysis, nickel affinity chromatography and dialysis [Liu 2013]; CM-Sepharose column chromatography [Yu 2017]
Names used in Zobellia sp. M-2: CgkZ [Liu 2014, Yu 2017]

Protein in Cellulophaga lytica: isolated from the sediment of carrageenan production base in Hainan (Hainan, China) [Yao 2013]; A0A2I4KDZ0 [Cui 2017]
Substrates and products in Cellulophaga lytica: kappa-carrageen + H2O -> kappa-neocarrahexaose-sulfate + kappa-neocarrabiose-sulfate + kappa-neocarrahexaose-sulfate (the enzyme is specific for the beta-1,4 linkage and hydrolyzes kappa-carrageenan into kappa-neocarraoctaose-sulfate and kappa-neocarrahexaose-sulfate first, and then brakes kappa-neocarraoctaose-sulfate into kappa-neocarrabiose-sulfate and kappa-neocarrahexaose-sulfate, NMR spectroscopy analysis, overview) [Yao 2013]; kappa-carrageen + H2O -> kappa-neocarraoctaose + kappa-neocarrahexaose [Cui 2017]; no activity with iota- or lambda-carrageenan, or any other polysaccharides such as agar, alginate, cellulose and starch [Cui 2017]
Metals and ions in Cellulophaga lytica: not influenced by Ca2+, Mg2+, and Li+ [Cui 2017]
Activators (+) in Cellulophaga lytica: NaCl (maximum activity in the presence of 0.6% NaCl) [Cui 2017]
Inhibitors (-) in Cellulophaga lytica: EDTA (30.65% residual activity at 1 mM) [Cui 2017]; K+ (23.6% residual activity at 100 mM) [Cui 2017]; SDS (22.71% residual activity at 1 mM) [Cui 2017]
KM in Cellulophaga lytica: Km value for kappa-carrageenan is 1.647 mg/ml at 35°C and pH 7.0 [Yao 2013]
Specific activity in Cellulophaga lytica: 1170 µmol/min/mg (purified enzyme, pH 7.0, 35°C) [Yao 2013]
Subunits in Cellulophaga lytica: x * 40800, SDS-PAGE [Yao 2013]; x * 50000, SDS-PAGE [Cui 2017]; x * 55240, calculated from amino acid sequence [Cui 2017]
Molecular weight in Cellulophaga lytica: 40800 Da (x * 40800, SDS-PAGE) [Yao 2013]
pH optimum in Cellulophaga lytica: 7 [Yao 2013, Cui 2017]
pH range in Cellulophaga lytica: 5-8 (activity range) [Yao 2013]; 4-9 (about 25% activity at pH 4.0, about 47% activity at pH 5.0, about 75% activity at pH 6.0, 100% activity at pH 7.0, about 65% activity at pH 8.0, about 30% activity at pH 9.0) [Cui 2017]
Temperature optimum in Cellulophaga lytica: 35 °C [Yao 2013, Cui 2017]
Temperature range in Cellulophaga lytica: 20-60 °C (activity range) [Yao 2013]; 25-50 °C (about 75% activity at 25°C, about 85% activity at 30°C, 100% activity at 35°C, about 95% activity at 40°C, about 90% activity at 45°C, about 55% activity at 50°C) [Cui 2017]
pI in Cellulophaga lytica: 9.9 (calculated from amino acid sequence) [Cui 2017]
pH stability in Cellulophaga lytica: 5-8 (more than 50% of the enzyme activity is maintained after incubation at pH 5.0-8.0 and 4°C for 6 h) [Cui 2017]
Thermal stability in Cellulophaga lytica: 40 °C (purified enzyme, pH 7.0, 2.5 h, stable at) [Yao 2013]; 50 °C (purified enzyme, pH 7.0, inactivation within 90 min) [Yao 2013]; 60 °C (purified enzyme, pH 7.0, inactivation within 60 min) [Yao 2013]; 70 °C (purified enzyme, pH 7.0, inactivation within 30 min) [Yao 2013]; 35 °C (the enzyme retains more than 75% of its initial activity after heat treatment below 35°C for 2 h) [Cui 2017]
Cloning in Cellulophaga lytica: expressed in Escherichia coli BL21(DE3) cells [Cui 2017]
Purification in Cellulophaga lytica: native extracellular enzyme to electrophoretic homogeneity from culture supernatant by ammonium sulfate fractionation, dialysis, and two different steps of gel filtration [Yao 2013]; Ni-Sepharose column chromatography [Cui 2017]
Names used in Cellulophaga lytica: kappa-car [Cui 2017]

Protein in Pedobacter hainanensis: isolated from seaside soil under the stacks of red algae in Hainan province of China [Sun 2014]; studied in [Zhu 2018]
Natural substrates and products in Pedobacter hainanensis: kappa-carrageen + H2O -> ? [Sun 2014]
Substrates and products in Pedobacter hainanensis: kappa-carrageen + H2O -> carrageenan oligosaccharide (the enzyme cleaves kappa-carrageenan at the internal beta-1,4 linkage of kappa-carrageenan; product: the enzyme degrades kappa-carrageenan to sulfated oligosaccharides with even-numbered degree of polymerization, of which the tetrasaccharide was the major product, identification and structural analysis by mass spectrometry, overview. Each carrageenan oligosaccharide is composed of An-G4S-type neocarrabiose units, which consisted of a 3,6-anhydro-alpha-D-galactose residue in the nonreducing end and a beta-D-galactose-4-sulfate residue in the reducing end) [Sun 2014]; kappa-carrageen + H2O -> kappa-neocarrahexaose + kappa-neocarratetraose + D-galactose [Zhu 2018]
Metals and ions in Pedobacter hainanensis: not influenced by Mg2+ [Zhu 2018]
Inhibitors (-) in Pedobacter hainanensis: Ca2+ (80% residual activity at 1 mM) [Zhu 2018]; EDTA (86% residual activity at 1 mM) [Zhu 2018]; Fe2+ (72% residual activity at 1 mM) [Zhu 2018]; K+ (70% residual activity at 100 mM) [Zhu 2018]; Mn2+ (67% residual activity at 1 mM) [Zhu 2018]; NH4+ (82% residual activity at 1 mM) [Zhu 2018]; SDS (61% residual activity at 1 mM) [Zhu 2018]; Zn2+ (65% residual activity at 1 mM) [Zhu 2018]
Specific activity in Pedobacter hainanensis: 700.5 µmol/min/mg (purified enzyme, pH 7.0, 40°C) [Sun 2014]
Subunits in Pedobacter hainanensis: x * 55000, SDS-PAGE [Sun 2014]; x * 57000, SDS-PAGE [Zhu 2018]; x * 57120, calculated from amino acid sequence [Zhu 2018]
Molecular weight in Pedobacter hainanensis: 55000 Da (x * 55000, SDS-PAGE) [Sun 2014]
pH optimum in Pedobacter hainanensis: 7 [Sun 2014, Zhu 2018]
pH range in Pedobacter hainanensis: 7-9 (more than 70% activity at pH 8.0, more than 60% activity at pH 9.0 in Tris-HCl buffer) [Zhu 2018]
Temperature optimum in Pedobacter hainanensis: 40 °C [Sun 2014, Zhu 2018]
Temperature range in Pedobacter hainanensis: 20-50 °C (about 45% activity at 20°C, about 80% activity at 30°C, 100% activity at 40°C, about 65% activity at 50°C) [Zhu 2018]
pH stability in Pedobacter hainanensis: 5-9 (the enzyme retains more than 80% of its maximal activity after being incubated for 30 min at pH of 5.0-9.0 below 40°C) [Zhu 2018]
Thermal stability in Pedobacter hainanensis: 10-40 °C (the enzyme retains more than 90% activity after 3 h at 10-40°C) [Zhu 2018]
Cloning in Pedobacter hainanensis: expressed in Escherichia coli BL21(DE3) cells [Zhu 2018]
Purification in Pedobacter hainanensis: native enzyme from culture supernatant by ammonium sulfate fractionation and adsorption chromatography [Sun 2014]; Ni-NTA Sepharose column chromatography [Zhu 2018]
Application in Pedobacter hainanensis: the enzymatic degradation offers an alternative approach to prepare kappa-carrageenan oligosaccharides, which could be used as a powerful tool for further study on biological activity-structure relationship and thorough industrial exploitation of kappacarrageenan [Sun 2014]
Names used in Pedobacter hainanensis: CgkA [Zhu 2018]

References:
[Michel 1999] Michel, G.; Barbeyron, T.; Flament, D.; Vernet, T.; Kloareg, B.; Dideberg, O. Expression, purification, crystallization and preliminary X-ray analysis of the kappa-carrageenase from Pseudomonas carrageenovora (1999), Acta Crystallogr. Sect. D, 55, 918-920.
[Potin 1995] Potin, P.; Richard, C.; Barbeyron, T.; Henrissat, B.; Gey, C.; Petillot, Y.; Forest, E.; Dideberg, O.; Rochas, C.; Kloareg, B. Processing and hydrolytic mechanism of the cgkA-encoded kappa-carrageenase of Alteromonas carrageenovora (1995), Eur. J. Biochem., 228, 971-975.
[Michel 2001] Michel, G.; Chantalat, L.; Duee, E.; Barbeyron, T.; Henrissat, B.; Kloareg, B.; Dideberg, O. The kappa-carrageenase of P. carrageenovora features a tunnel-shaped active site: a novel insight in the evolution of Clan-B glycoside hydrolases (2001), Structure, 9, 513-525.
[Helbert 2006] Helbert, W.; Nyvall-Collen, P.; Michel, G.; Czjzek, M. Mircoscopic and molecular insights into heterogenous phase degradation of agars and carrageenans by marine bacterial galactanases (2006), Macromol. Symp., 231, 11-15.
[Guibet 2008] Guibet, M.; Boulenguer, P.; Mazoyer, J.; Kervarec, N.; Antonopoulos, A.; Lafosse, M.; Helbert, W. Composition and distribution of carrabiose moieties in hybrid kappa-/iota-carrageenans using carrageenases (2008), Biomacromolecules, 9, 408-415.
[Lemoine 2009] Lemoine, M.; Nyvall Collen, P.; Helbert, W. Physical state of kappa-carrageenan modulates the mode of action of kappa-carrageenase from Pseudoalteromonas carrageenovora (2009), Biochem. J., 419, 545-553.
[Collen 2009] Collen, P.N.; Lemoine, M.; Daniellou, R.; Guegan, J.P.; Paoletti, S.; Helbert, W. Enzymatic degradation of kappa-carrageenan in aqueous solution (2009), Biomacromolecules, 10, 1757-1767.
[Liu 2011] Liu, G.; Li, Y.; Chi, Z.; Chi, Z. Purification and characterization of kappa-carrageenase from the marine bacterium Pseudoalteromonas porphyrae for hydrolysis of kappa-carrageenan (2011), Process Biochem., 46, 265-271.
[Liu 2013] Liu, Z.; Li, G.; Mo, Z.; Mou, H. Molecular cloning, characterization, and heterologous expression of a new kappa-carrageenase gene from marine bacterium Zobellia sp. ZM-2 (2013), Appl. Microbiol. Biotechnol., 97, 10057-10067.
[Yao 2013] Yao, Z.; Wang, F.; Gao, Z.; Jin, L.; Wu, H. Characterization of a kappa-carrageenase from marine Cellulophaga lytica strain N5-2 and analysis of its degradation products (2013), Int. J. Mol. Sci., 14, 24592-24602.
[Sun 2014] Sun, Y.; Liu, Y.; Jiang, K.; Wang, C.; Wang, Z.; Huang, L. Electrospray ionization mass spectrometric analysis of ?-carrageenan oligosaccharides obtained by degradation with kappa-carrageenase from Pedobacter hainanensis (2014), J. Agric. Food Chem., 62, 2398-2405.
[Liu 2014] Liu, Z.; Tian, L.; Chen, Y.; Mou, H. Efficient extracellular production of kappa-carrageenase in Escherichia coli: effects of wild-type signal sequence and process conditions on extracellular secretion (2014), J. Biotechnol., 185, 8-14.
[Kang 2014] Kang, D.H.; Hyeon, J.E.; You, S.K.; Kim, S.W.; Han, S.O. Efficient enzymatic degradation process for hydrolysis activity of the carrageenan from red algae in marine biomass (2014), J. Biotechnol., 192, 108-113.
[Chauhan 2016] Chauhan, P.S.; Saxena, A. Bacterial carrageenases an overview of production and biotechnological applications (2016), 3 Biotech, 6, 146 .
[Yu 2017] Yu, Y.; Liu, Z.; Yang, M.; Chen, M.; Wei, Z.; Shi, L.; Li, L.; Mou, H. Characterization of full-length and truncated recombinant kappa-carrageenase expressed in Pichia pastoris (2017), Front. Microbiol., 8, 1544 .
[Cui 2017] Cui, H.; Peng, Y.; Zhao, B.; Liu, Y.; Chen, F.; Wu, H.; Yao, Z. Cloning, identification and characterization of a novel kappa-carrageenase from marine bacterium Cellulophaga lytica strain N5-2 (2017), Int. J. Biol. Macromol., 105, 509-515 .
[Zhu 2018] Zhu, B.; Ni, F.; Ning, L.; Yao, Z.; Du, Y. Cloning and biochemical characterization of a novel kappa-carrageenase from newly isolated marine bacterium Pedobacter hainanensis NJ-02 (2018), Int. J. Biol. Macromol., 108, 1331-1338 .
[Matard-Mann 2017] Matard-Mann, M.; Bernard, T.; Leroux, C.; Barbeyron, T.; Larocque, R.; Prechoux, A.; Jeudy, A.; Jam, M.; Nyvall Collen, P.; Michel, G.; Czjzek, M. Structural insights into marine carbohydrate degradation by family GH16 kappa-carrageenases (2017), J. Biol. Chem., 292, 19919-19934 .
[Li 2016] Li, J.; Ni, H.; Cai, H.; Zhu, Y.; Xiao, A. Cloning, expression, and enzymatic properties of kappa-carrageenase from Pseudoalteromonas carrageenovora (2016), Mod. Food Sci. Technol., 32, 72-77 .
[Xu 2015] Xu, C.; Lin, Y.; Ni, H.; Zhu, Y.; Cai, H.; Xiao, A. Characterization of immobilized carrageenase on superparamagnetic nanoparticles for oligosaccharide preparation (2015), Nanosci. Nanotechnol. Lett., 7, 855-860 .
[Zhao 2018] Zhao, Y.; Chi, Z.; Xu, Y.; Shi, N.; Chi, Z.; Liu, G. High-level extracellular expression of kappa-carrageenase in Brevibacillus choshinensis for the production of a series of kappa-carrageenan oligosaccharides (2018), Process Biochem., 64, 83-92 .